Reaction catalysed:
- Rather non-specific hydrolysis of proteins. Preferential cleavage: -Ala-|-Xaa-, -Tyr-|-Xaa-, -Phe-|-Xaa- in small molecular substrates

Swiss-Prot proteins (1 in 1 organisms):
- Malbranchea cinnamomea (Thermophilic fungus) (Malbranchea sulfurea): P13858

This is EC 3.4.21.65, thermomycolin.
Other names: thermomycolase
Class: Hydrolases (EC 3.-.-.-) > Acting on peptide bonds (peptidases) (EC 3.4.-.-) > Serine endopeptidases (EC 3.4.21.-)
Comments:
- From the thermophilic fungus Malbranchea pulchella var. sulfurea.
- Contains Cys, but not inhibited by p-mercuribenzoate.
- Very thermostable.
- Belongs to peptidase family S8.
- Formerly EC 3.4.4.16 and EC 3.4.21.14.
